Curated chemical-gene interactions, Comparative Toxicogenomics Database
Organism: organism not stated

The compound results in decreased activity of protein:
- ACHE (PMID 21251949)

Compound: Dichlorophen (MeSH D004003)
